MNXR171489: reaction in the MetaNetX namespace

Reaction: L-lysyl(79)-[histone H3] + S-adenosyl-L-methionine = N(6)-methyl-L-lysyl(79)-[histone H3] + S-adenosyl-L-homocysteine
Not balanced or not checked.

The same reaction in each source database:
- Rhea 60332: L-lysyl(79)-[histone H3] + S-adenosyl-L-methionine = N(6)-methyl-L-lysyl(79)-[histone H3] + S-adenosyl-L-homocysteine + H(+)
